(9Z)-octadecenoyl-[ACP] (cpd43317) in ModelSEED biochemistry

Formed in:
- O2 + 2 H+ + Stearoyl-[acyl-carrier protein] + 2 reduced [2Fe-2S]-[ferredoxin] <=> 2 H2O + 2 oxidized [2Fe-2S]-[ferredoxin] + (9Z)-octadecenoyl-[ACP] (rxn48710)
Consumed in:
- H2O + (9Z)-octadecenoyl-[ACP] <=> H+ + Oleate + ACP (rxn48949)